A KEGG ortholog group

Functional classification
- KEGG Orthology (KO) > Brite Hierarchies > Protein families: signaling and cellular processes > Transporters
- Transporters > Major facilitator superfamily (MFS) > Drug transporters > Drug:H+ antiporter-1 (12 spanner) (DHA1) family

Name of this ortholog: MFS transporter, DHA1 family, spermine/spermidine transporter
KEGG ortholog K08157
Symbol: TPO1, FLU1

Genes in model organisms
- Saccharomyces cerevisiae (budding yeast): TPO1
- Schizosaccharomyces pombe (fission yeast): SPOM_SPCC569.05C, SPOM_SPBC530.15C, SPOM_SPBC36.02C, SPOM_SPBC36.01C, mfs3, SPOM_SPBC947.06C

Cross-references
- COG: COG2814
- TC: 2.A.1.2.16 2.A.1.2.123

References
- Uemura T et al. Characteristics of the polyamine transporter TPO1 and regulation of its activity and cellular localization by phosphorylation. J Biol Chem 280:9646-52 (2005) doi:10.1074/jbc.M410274200
- Li R et al. Candida albicans flu1-mediated efflux of salivary histatin 5 reduces its cytosolic concentration and fungicidal activity. Antimicrob Agents Chemother 57:1832-9 (2013) doi:10.1128/AAC.02295-12
